Relations of Homo sapiens SPDYE2B in Comparative Toxicogenomics Database, through Pathway Commons

SPDYE2B is affected by cordycepin [PMID 34858524].